2,3,4-tri-O-acetylarabinopyranosyl isothiocyanate
Homo sapiens, Comparative Toxicogenomics Database, MeSH C041942

2,3,4-tri-O-acetylarabinopyranosyl isothiocyanate results in increased activity of protein:
- TRPA1 (PMID 22155782)

Interactions in context:
- TRPA1 protein results in increased susceptibility to 2,3,4-tri-O-acetylarabinopyranosyl isothiocyanate (PMID 29658714)

Effects on cell and tissue processes:
- [TRPA1 protein results in increased susceptibility to 2,3,4-tri-O-acetylarabinopyranosyl isothiocyanate] which results in increased positive regulation of calcium ion import across plasma membrane, in HEK293 Cells (PMID 29658714)
